Disease: Saethre-Chotzen syndrome
KEGG disease H01991
Category: Congenital malformation

Saethre-Chotzen syndrome (SCS) is an autosomal dominant disease characterized by craniosynostosis, ptosis, and limb and external ear abnormalities. Mutations in the TWIST gene have been extensively reported in SCS. In addition, mutations in FGFR2 were also detected.

[Genes]
* TWIST1 (twist family bHLH transcription factor 1)
* FGFR2 (fibroblast growth factor receptor 2)

[Pathways]
* MAPK signaling pathway (hsa04010)

[Networks]
* MAPK signaling (nt06526)

[Parent group]
* Syndromic craniosynostoses

[Classification]
* Human diseases in ICD-11 classification > 20 Developmental anomalies > Multiple developmental anomalies or syndromes > LD24  Syndromes with skeletal anomalies as a major feature
* Pathway-based classification of diseases > Signal transduction > nt06526  MAPK signaling

[Cross-references]
* ICD-11: LD24.GY
* MeSH: D000168
* OMIM: 101400

[References]
* Dollfus H et al. Saethre-Chotzen syndrome: notable intrafamilial phenotypic variability in a large family with Q28X TWIST mutation. Am J Med Genet 109:218-25 (2002) PMID:11977182 [TWIST1]
* El Ghouzzi V et al. Mutations in the basic domain and the loop-helix II junction of TWIST abolish DNA binding in Saethre-Chotzen syndrome. FEBS Lett 492:112-8 (2001) PMID:11248247 [TWIST1]
* Paznekas WA et al. Genetic heterogeneity of Saethre-Chotzen syndrome, due to TWIST and FGFR mutations. Am J Hum Genet 62:1370-80 (1998) PMID:9585583 [TWIST1, FGFR2]
